Automatic matches of the figure's words to Homo sapiens gene names (unchecked): IL4R, IL21R, CD40, BCR, LYN, SYK, STAT3, STAT6, IRF8, MEF2B, MEF2C, ID3, IRF4, BCL6, MYC, E2F1, CCND2, CCND3, TCF3, TCF4, EZH2, SLAMF1, CDKN1A, CDKN2A, CDKN1B

Caption: Model for signalling pathways and transcription factors that regulate B cell commitment to the germinal centre (GC) fate. Boxes that indicate signalling molecules are coloured yellow, transcription regulators red, downstream gene targets turquoise and epigenetic modifiers purple. The B cell receptor (BCR), via its signalling subunits Igα and Igβ as well as downstream tyrosine kinases such as SYK and LYN, activates the mitogen-activated protein kinase (MAPK) and phosphoinositide 3-kinase (PI3K)/AKT pathways. MAPK signalling induces the expression of the transcriptional activator myocyte enhancer binding factor 2c (MEF2C), which promotes the transcription of B cell lymphoma-extra large (Bcl2l1) and cyclin D2 (Ccnd2). The expression of the transcriptional repressor inhibitor of DNA binding 3 (ID3) is reduced following B cell activation, allowing for transcription factor 3/4 (TCF3/4)-driven induction of Icosl and Mef2b transcription. PI3K/AKT and nuclear factor-κB (NF-κB) signalling also induce the expression of the transcription factor interferon regulatory factor 4 (IRF4). IRF4 and TCF3/4 induce the expression of the co-activator OBF1 (also known as POU class 2 homeobox associating factor 1 (POU2AF1)), which cooperates with OCT2 (also known as POU class 2 homeobox 2 (POU2F2)) to promote transcription of Slamf1, Syk and Il6. OBF1 and OCT2 can also induce the expression of the transcription factor SPI-B, which acts in a redundant fashion with PU.1 to enhance the transcription of genes encoding B cell surface receptors, such as Cd40, B cell activating factor receptor (Baffr), Toll-like receptor 4 (Tlr4) and Tlr9, and many components of the BCR signalling pathway, including Blnk and Btk. Although transiently elevated levels of IRF4 can induce the expression of B cell lymphoma 6 (BCL-6), sustained IRF4 levels will repress BCL-6 expression. BCL-6 expression is also induced by the transcription factors MEF2B and IRF8/PU.1 as well as the cytokines IL-4 and IL-21, which bind to their respective receptors (IL-4R and IL-21R) and induce signal transducer and activator of transcription 6 (STAT6)/STAT3 signalling. CD40 and/or TLR-driven NF-κB signalling, alongside PI3K/AKT signalling, will induce the expression of the transcription factor MYC, which promotes cellular proliferation by inducing the transcription of Ccnd2/Ccnd3 and the expression of the transcription factor E2F transcription factor 1 (E2F1). E2F1 induces expression of Ezh2 that encodes a Polycomb repressive complex 2 (PRC2) enzymatic component. Enhancer of zeste homologue 2 (EZH2) promotes cell cycle progression by repressing the expression of Cdkn1a, Cdkn2a and Cdkn1b, which encode cyclin-dependent kinase inhibitors. EZH2 also promotes E2F1 release from the retinoblastoma (Rb) protein via phosphorylation of Rb, thereby enhancing E2F1 activation and further EZH2 expression. BCL-6 can directly repress MYC expression, thereby limiting the number of cell divisions that GC B cells undergo. BCL-6 promotes GC B cell development through regulation of numerous genes controlling cellular processes including the DNA damage response, B cell migration, apoptosis, BCR and CD40 signalling, plasma cell differentiation and T cell:B cell interactions. Together, these transcriptional regulators allow for the precise control of GC initiation that is necessary to balance the competing needs of the immune system to induce a protective response while limiting immunopathology.
Paper: Transcriptional regulation of memory B cell differentiation. Brian J. Laidlaw, et al. Nat Rev Immunol. 2020 Oct 6 :1-12. PMC7538181, F1
Pathway figure: Transcriptional regulation of memory B cell differentiation
